EC 1.13.11.66: hydroquinone 1,2-dioxygenase

Reaction catalysed:
- hydroquinone + O2 = (2E,4Z)-4-hydroxy-6-oxohexa-2,4-dienoate + H(+)
Other names: hydroquinone dioxygenase
Comments:
- The enzyme is an extradiol-type dioxygenase, and is a member of the nonheme-iron(II)-dependent dioxygenase family.
- It catalyzes the ring cleavage of a wide range of hydroquinone substrates to produce the corresponding 4-hydroxymuconic semialdehydes.
Class: Oxidoreductases (EC 1.-.-.-) > Acting on single donors with incorporation of molecular oxygen (oxygenases). The oxygen incorporated need not be derived from O2 (EC 1.13.-.-) > With incorporation of two atoms of oxygen (EC 1.13.11.-)
Rhea reactions: hydroquinone + O2 = (2E,4Z)-4-hydroxy-6-oxohexa-2,4-dienoate + H(+) (RHEA:34163)
Cofactors recorded on its proteins: Fe(2+) (1)
Pathways recorded on its proteins:
- Xenobiotic degradation; gamma-hexachlorocyclohexane degradation (1)

Swiss-Prot proteins (1 in 1 organisms):
- Sphingobium indicum (strain DSM 16413 / CCM 7287 / MTCC 6362 / UT26 / NBRC 101211 / UT26S) (Sphingobium japonicum): linE (Q9WXE6)
